Curated chemical-gene interactions, Comparative Toxicogenomics Database
Organism: Mus musculus

Interactions in context:
- the compound binds to and results in decreased activity of CYSLTR1 protein (PMID 11705452, 17112405)
- the compound inhibits the reaction [Leukotriene D4 binds to CYSLTR1 protein] (PMID 11705452)

Compound: pranlukast (MeSH C047681)
